Martinez-Guimera2017 - Generic redox signalling model without negative regulation (Model 1) (BioModels MODEL1710260000)

Martinez-Guimera2017 - Generic redox signalling model without negative regulation (Model 1)

This model is described in the article:

Martinez Guimera A, Welsh CM, Proctor CJ, McArdle A, Shanley DP.
Mech. Ageing Dev. 2017 Nov; :

Abstract:

The ability of reactive oxygen species (ROS) to cause molecular damage has meant that chronic oxidative stress has been mostly studied from the point of view of being a source of toxicity to the cell. However, the known duality of ROS molecules as both damaging agents and cellular redox signals implies another perspective in the study of sustained oxidative stress. This is a perspective of studying oxidative stress as a constitutive signal within the cell. In this work, we adopt a theoretical perspective as an exploratory and explanatory approach to examine how chronic oxidative stress can interfere with signal processing by redox signalling pathways in the cell. We report that constitutive signals can give rise to a 'molecular habituation' effect that can prime for a gradual loss of biological function. This is because a constitutive signal in the environment has the potential to reduce the responsiveness of a signalling pathway through the prolonged activation of negative regulators. Additionally, we demonstrate how this phenomenon is likely to occur in different signalling pathways exposed to persistent signals and furthermore at different levels of biological organisation.

This model is hosted on BioModels Database and identified by: MODEL1710260000.

To cite BioModels Database, please use: Chelliah V et al. BioModels: ten-year anniversary. Nucl. Acids Res. 2015, 43(Database issue):D542-8.

To the extent possible under law, all copyright and related or neighbouring rights to this encoded model have been dedicated to the public domain worldwide. Please refer to CC0 Public Domain Dedication for more information.
Publication: 'Molecular habituation' as a potential mechanism of gradual homeostatic loss with age. | Martinez Guimera A, Welsh CM, Proctor CJ, McArdle A, Shanley DP | Mechanisms of ageing and development , 1/ 2018 , Volume 169 , pages: 53-62 , PubMed ID: 29146308 | Institute for Cell and Molecular Biosciences (ICaMB), Ageing Research Laboratories, Campus for Ageing and Vitality, Newcastle University, Newcastle Upon Tyne, NE4 5PL,United Kingdom; MRC/Arthritis Research UK Centre for Musculoskeletal Ageing (CIMA), United Kingdom. | The ability of reactive oxygen species (ROS) to cause molecular damage has meant that chronic oxidative stress has been mostly studied from the point of view of being a source of toxicity to the cell. However, the known duality of ROS molecules as both damaging agents and cellular redox signals implies another perspective in the study of sustained oxidative stress. This is a perspective of studying oxidative stress as a constitutive signal within the cell. In this work, we adopt a theoretical perspective as an exploratory and explanatory approach to examine how chronic oxidative stress can interfere with signal processing by redox signalling pathways in the cell. We report that constitutive signals can give rise to a 'molecular habituation' effect that can prime for a gradual loss of biological function. This is because a constitutive signal in the environment has the potential to reduce the responsiveness of a signalling pathway through the prolonged activation of negative regulators. Additionally, we demonstrate how this phenomenon is likely to occur in different signalling pathways exposed to persistent signals and furthermore at different levels of biological organisation.

Format: SBML (L2V4)

Annotations: is (1 statement); BioModels Database MODEL1710260000; hasProperty (1 statement); Mathematical Modelling Ontology Ordinary differential equation model